phytocassanes biosynthesis, shared reactions (MetaCyc pathway; reactions matched in BKMS-react)

1. ent-cassa-12,15-diene + dioxygen + reduced [NADPH-hemoprotein reductase] = ent-11beta-hydroxy-ent-cassa-12,15-diene + H2O + oxidized [NADPH-hemoprotein reductase]
   enzyme: ent-cassa-12,15-diene 11-hydroxylase (EC 1.14.14.112)
   note: natural substrates, generic, protein
   ids: MetaCyc RXN-12884
2. ent-cassa-12,15-diene + reduced [NADPH-hemoprotein reductase] + dioxygen = ent-cassa-12,15-dien-3beta-ol + oxidized [NADPH-hemoprotein reductase] + H2O
   enzyme:  (EC 1.14.14)
   note: natural substrates, generic, protein
   ids: MetaCyc RXN-15444
3. ent-cassa-12,15-diene + reduced [NADPH-hemoprotein reductase] + dioxygen = ent-cassa-12,15-dien-2beta-ol + oxidized [NADPH-hemoprotein reductase] + H2O
   enzyme: no enzyme assigned
   note: natural substrates, generic, protein
   ids: MetaCyc RXN-15462
4. ent-3beta-hydroxy-cassa-12,15-diene-11-one + reduced [NADPH-hemoprotein reductase] + dioxygen = ent-cassa-12,15-diene-2beta,3beta-diol-11-one + oxidized [NADPH-hemoprotein reductase] + H2O
   enzyme:  (EC 1.14.14)
   note: natural substrates, generic, protein
   ids: MetaCyc RXN-15433
5. ent-cassa-12,15-dien-3beta-ol + dioxygen + reduced [NADPH-hemoprotein reductase] = ent-3beta-hydroxy-cassa-12,15-diene-11-one + H2O + oxidized [NADPH-hemoprotein reductase]
   enzyme:  (EC 1.14.14)
   note: natural substrates, generic, protein
   ids: MetaCyc RXN-15445
6. ent-3beta-hydroxycassa-12,15-dien-2-one + dioxygen + reduced [NADPH-hemoprotein reductase] = ent-cassa-12,15-diene-2beta,3beta-diol-11-one + H2O + oxidized [NADPH-hemoprotein reductase]
   enzyme:  (EC 1.14.14)
   note: natural substrates, generic, protein
   ids: MetaCyc RXN-15463
7. ent-cassa-12,15-dien-2beta-ol + reduced [NADPH-hemoprotein reductase] + dioxygen = ent-cassa-12,15-dien-2-one + oxidized [NADPH-hemoprotein reductase] + H2O
   enzyme: no enzyme assigned
   note: natural substrates, generic, protein
   ids: MetaCyc RXN-18941
8. ent-cassa-12,15-dien-2-one + reduced [NADPH-hemoprotein reductase] + dioxygen = ent-3beta-hydroxycassa-12,15-dien-2-one + oxidized [NADPH-hemoprotein reductase] + H2O
   enzyme: no enzyme assigned
   note: natural substrates, generic, protein
   ids: MetaCyc RXN-18942
9. ent-cassa-12,15-dien-2beta-ol + reduced [NADPH-hemoprotein reductase] + dioxygen = ent-cassa-12,15-dien-2beta,3beta-diol + oxidized [NADPH-hemoprotein reductase] + H2O
   enzyme: no enzyme assigned
   note: natural substrates, generic, protein
   ids: MetaCyc RXN-18945
10. ent-cassa-12,15-dien-2beta,3beta-diol + reduced [NADPH-hemoprotein reductase] + dioxygen = ent-3beta-hydroxycassa-12,15-dien-2-one + oxidized [NADPH-hemoprotein reductase] + H2O
   enzyme: no enzyme assigned
   note: natural substrates, generic, protein
   ids: MetaCyc RXN-18946
11. ent-11beta-hydroxy-ent-cassa-12,15-diene = ent-3beta-hydroxy-cassa-12,15-diene-11-one
   enzyme: no enzyme assigned
   note: natural substrates
   ids: MetaCyc RXN-15432
Gene names in square brackets are Swiss-Prot proteins with that EC number.